Organism: Mus musculus
Source: miRTarBase
Content: experimentally tested microRNA to target interactions; genes are those of the organism named

Weak evidence from HITS-CLIP聽, PMID 24038734 (1):
Fem1a

microRNA: hsa-miR-3973
